FNTA: pathway-derived functional interactions
Reactome functional interaction network. Organism: Homo sapiens.

- FNTA acts on [catalysis] GNGT1.
- FNTA is acted on by [catalysis] CASP3.
- FNTA is acted on by [expression control] SPI1.
- FNTA is functionally linked, without direction, to [catalysis, inhibition] HRAS, KRAS, NRAS.
- FNTA is functionally linked, without direction, to [same complex, same reaction] FNTB.